Caption: Schematic diagram of mechanism of white matter damage in SHR-SP. Hypoxia is postulated to be a key factor that triggers a series of molecular events. Generally there is hypertension, diabetes or other vasculopathic processes that restrict perfusion of the vulnerable deep white matter. Pyrol hydroxylase (PHD) is induced, leading to persistence of the HIF-1α. Multiple genes are activated, particularly MMP-2, which breaks down myelin and disrupts the blood-brain barrier (BBB). Vasogenic edema and oligodendrocytes death are the consequence of the hypoxia. Another pathway that includes the activation of inflammatory components induces MMP-3, MMP-9, and cyclooxygenase-2 (COX-2), contributing to the tissue damage. The entire process occurs slowly through the stages characterized as three “hits”: 1) Hypertension damages blood vessels, limiting blood flow to deep white matter; 2) Hypoxia initiates the molecular injury cascade as well as the repair mechanisms, such as angiogenesis and erythropoesis; and 3) An inflammatory response completes the injury process.
Paper: MULTIMODAL MARKERS OF INFLAMMATION IN THE SUBCORTICAL ISCHEMIC VASCULAR DISEASE TYPE OF VASCULAR COGNITIVE IMPAIRMENT. Gary A. Rosenberg, et al. Stroke. ;45(5):1531-1538. PMC4025998, F2
Pathway figure: Mechanism of white matter damage in SHR-SP
